Source: MetaCyc pathway diagram

Processes:
1. 2'-deoxyadenosine + H2O + H+ => ammonium + 2'-deoxyinosine
   catalysed by: adenosine deaminase; Add
2. 2'-deoxyinosine + phosphate <=> 2-deoxy-α-D-ribose 1-phosphate + hypoxanthine
   catalysed by: PNP; DeoD
3. phosphate + 2'-deoxyadenosine <=> 2-deoxy-α-D-ribose 1-phosphate + adenine
   catalysed by: DeoD
4. 2'-deoxyguanosine + phosphate <=> 2-deoxy-α-D-ribose 1-phosphate + guanine
   catalysed by: DeoD (inhibited by adenosine); PNP

The pathway described above is: purine deoxyribonucleosides degradation I

Identifier: PWY-7179
